MNXR137093: gly-pro-L transport via proton symport

Reaction: PMF [side 1] + Gly pro L [side 1] = PMF [side 2] + Gly pro L [side 2]
Mass and charge balanced. Transport between compartments.
Compounds:
- PMF (MNXM01; mnx:PMF), H, charge 1, SMILES [H+]
- Gly pro L (MNXM8670; biggM:gly_pro__L)

The same reaction in each source database:
- ModelSEED rxn12576 (gly-pro-L transport via proton symport): H+ [outside] + gly-pro-L [outside] = H+ [inside] + gly-pro-L [inside]
